Pathway figure: Broccoli Consumption Interacts with GSTM1 to Perturb Oncogenic Signalling Pathways in the Prostate
Paper: Broccoli Consumption Interacts with GSTM1 to Perturb Oncogenic Signalling Pathways in the Prostate. Maria Traka, et al. PLoS One. 2008;3(7):e2568. PMC2430620, F1
Possible Homo sapiens genes, matched automatically to the figure's text: GSTM1, TGFB1, EGF

Caption: Upon entry into enterocytes sulforaphane (SF) is rapidly conjugated to glutathione, exported into the systemic circulation and metabolized through the mercapturic acid pathway. Within the low glutathione environment of the plasma the SF-glutathione conjugate may be cleaved, possibly mediated by GSTM1, leading to circulation of free SF in the plasma. This free SF can modify plasma proteins including signalling molecules, such as TGFβ, EGF and insulin.
